# hsa-miR-1234-3p

Organism: Homo sapiens
Source: DIANA-TarBase

Experimentally supported targets (36):
ARFGEF1 ASPM ATG9A ATP2A2 CAPNS1 CCNA2 CDC50A CNN2 CREB3L2 FBN2 H2AC6 HIF1AN IGIP IMPDH2 KDM1A KHSRP LARP1 MAP2K1 MED13L PEDS1-UBE2V1 PLAGL2 PLEC PLXNA1 POLR2B PUM1
REXO1 SETD7 SLC7A5 SNRPD3 TPM2 VKORC1 VPS41 WWTR1 YWHAG ZBTB34 ZEB2
